factor VIIIa:factor IXa (factor VIIIa:factor IXa [plasma membrane])
Signalling relations curated in SPIKE. Organism: Homo sapiens.
Generated from Reactome factor_VIIIa_factor_IXa__plasma_membrane_1

- Complex with members: F9, F8